Curated chemical-gene interactions, Comparative Toxicogenomics Database
Organism: Danio rerio

The compound results in increased expression of mRNA:
- ccn2a, clu, havcr1, hmox1a (PMID 33722575)
- atf3, egr1, fosab (PMID 32040193)

The compound results in increased expression of protein mutant form:
- chm, lamb1a, pax2a (PMID 18809619)

Effects on cell and tissue processes:
- 3-Pyridinecarboxylic acid, 1,4-dihydro-2,6-dimethyl-5-nitro-4-(2-(trifluoromethyl)phenyl)-, Methyl ester inhibits the reaction [Calcium inhibits the reaction [the compound results in decreased anterior lateral line neuromast development]], in Embryo, Nonmammalian (PMID 38563869)
- Calcium inhibits the reaction [the compound results in decreased anterior lateral line neuromast development], in Embryo, Nonmammalian (PMID 38563869)
- the compound results in decreased anterior lateral line neuromast development, in Embryo, Nonmammalian (PMID 38563869)
- Verapamil inhibits the reaction [the compound results in decreased anterior lateral line neuromast development], in Embryo, Nonmammalian (PMID 38563869)
- Verapamil promotes the reaction [Calcium inhibits the reaction [the compound results in decreased anterior lateral line neuromast development]], in Embryo, Nonmammalian (PMID 38563869)
- 3-Pyridinecarboxylic acid, 1,4-dihydro-2,6-dimethyl-5-nitro-4-(2-(trifluoromethyl)phenyl)-, Methyl ester inhibits the reaction [Calcium inhibits the reaction [the compound results in decreased anterior lateral line neuromast hair cell differentiation]], in Embryo, Nonmammalian (PMID 38563869)
- Calcium inhibits the reaction [the compound results in decreased anterior lateral line neuromast hair cell differentiation], in Embryo, Nonmammalian (PMID 38563869)
- the compound results in decreased anterior lateral line neuromast hair cell differentiation, in Embryo, Nonmammalian (PMID 38563869)
- Verapamil inhibits the reaction [the compound results in decreased anterior lateral line neuromast hair cell differentiation], in Embryo, Nonmammalian (PMID 38563869)
- Verapamil promotes the reaction [Calcium inhibits the reaction [the compound results in decreased anterior lateral line neuromast hair cell differentiation]], in Embryo, Nonmammalian (PMID 38563869)

Compound: Gentamicins (MeSH D005839)
